MBNL1-AS1 (Homo sapiens): relations recorded in Comparative Toxicogenomics Database

MBNL1-AS1 is affected by S-(1,2-dichlorovinyl)-L-cysteine [PMID 35811015]; valproic acid [PMID 25979313].